Aldh2 (MGI:MGI:99600)
Organism: Mus musculus
Type: Gene Ontology causal activity model

Other statements:
- Aldh2 (located in mitochondrion (part of brain)) [high throughput direct assay: PMID 14651853]
- Aldh2 (located in mitochondrion (part of heart)) [high throughput direct assay: PMID 14651853]
- Aldh2 (located in mitochondrion (part of liver)) [high throughput direct assay: PMID 14651853]
- Aldh2 (located in mitochondrion (part of metanephros)) [high throughput direct assay: PMID 14651853]
- Aldh2 (located in mitochondrion) [high throughput direct assay: PMID 18614015]